Pathway figure: Signal transduction pathways used by superantigens and mediators
Paper: PI3K/Akt/mTOR, a Pathway Less Recognized for Staphylococcal Superantigen-Induced Toxicity. Teresa Krakauer. Toxins (Basel). 2012 Nov;4(11):1343-1366. PMC3509712, F1
Candidate Homo sapiens genes, from OCR of the figure and alias matching: TNF, JAK1, LAT, FADD, LCK, ZAP70, 100187907, TRAF6, GRB2, PDK1, RHO, JAK2, CA1, MTOR, ELK1, SRF, IRF9, IRF1

Caption: Cell receptors, intracellular signaling molecules, and signal transduction pathways used by superantigens and mediators induced by superantigens.
